Gastroenterology referral pathway
Multidisciplinary Management in Psoriasis: A Structured Approach for Early Comorbidity Detection and Referral. Anna López-Ferrer, et al. Dermatol Ther (Heidelb). 2026 Jun;16(6). PMC13237336, F3

Gastroenterology referral pathway. Calprotectin, faecal calprotectin; PIIASER: major and minor indicators for suspected inflammatory bowel disease in patients with psoriasis
